Reaction catalysed:
- oxidized coenzyme F420-(gamma-L-Glu)(n) + [thioredoxin]-dithiol + H(+) = reduced coenzyme F420-(gamma-L-Glu)(n) + [thioredoxin]-disulfide
Rhea reactions: oxidized coenzyme F420-(gamma-L-Glu)(n) + [thioredoxin]-dithiol + H(+) = reduced coenzyme F420-(gamma-L-Glu)(n) + [thioredoxin]-disulfide (RHEA:84435)
Cofactors recorded on its proteins: FAD (1)

Swiss-Prot proteins (1 in 1 organisms):
- Methanocaldococcus jannaschii (strain ATCC 43067 / DSM 2661 / JAL-1 / JCM 10045 / NBRC 100440) (Methanococcus jannaschii): trxR (Q58931)

This is EC 1.8.98.8, thioredoxin-disulfide reductase (factor 420-dependent).
Other names: (coenzyme F420)-dependent thioredoxin-disulfide reductase; deazaflavin-dependent flavin-containing thioredoxin reductase; F420-dependent thioredoxin-disulfide reductase
Class: Oxidoreductases (EC 1.-.-.-) > Acting on a sulfur group of donors (EC 1.8.-.-) > With other, known, acceptors (EC 1.8.98.-)
Comments:
- A flavoprotein (FAD).
- The enzyme is found only in methanogenic archaea living in deep-sea volcanoes, and requires high partial pressure of hydrogen, which effects the reducing potential of the F420/F420H2 pair. cf. EC 1.8.1.9.
